Lipid Cell Wall Metabolism in an organism that the file does not name
Subsystem of OptFlux repository model iMG746, a genome-scale metabolic model of an organism that the file does not name. It holds 54 reactions and 40 genes.

1. acetyl CoA C acetyltransferase
   2 Acetyl-CoA -> Acetoacetyl-CoA + Coenzyme-A  (cytoplasm)
   Genes: Mbar_A0550

2. Hydroxymethylglutaryl CoA synthase ir
   Acetoacetyl-CoA + Acetyl-CoA + H2O -> Coenzyme-A + H + Hydroxymethylglutaryl-CoA  (cytoplasm)
   Genes: Mbar_A0551

3. Hydroxymethylglutaryl CoA reductase ir
   2 H + Hydroxymethylglutaryl-CoA + 2 Nicotinamide-adenine-dinucleotide-phosphate--reduced -> Coenzyme-A + R-Mevalonate + 2 Nicotinamide-adenine-dinucleotide-phosphate  (cytoplasm)
   Genes: Mbar_A1972

4. mevalonate kinase atp, EC 2.7.1.36
   ATP + R-Mevalonate -> R-5-Phosphomevalonate + ADP + H  (cytoplasm)
   Genes: Mbar_A1421

5. Phosphomevalonate decarboxylase
   R-5-Phosphomevalonate + H -> CO2 + H2O + Isopentenyl Phosphate  (cytoplasm)
   Genes: Mbar_A1422

6. Isopentenyl kinase
   ATP + Isopentenyl Phosphate -> ADP + Isopentenyl-diphosphate  (cytoplasm)
   Genes: Mbar_A1420

7. dimethylallyltranstransferase, EC 2.5.1.1
   Dimethylallyl-diphosphate + Isopentenyl-diphosphate -> Geranyl-diphosphate + Diphosphate  (cytoplasm)
   Genes: Mbar_A1417

8. geranyltranstransferase, EC 2.5.1.10
   Geranyl-diphosphate + Isopentenyl-diphosphate -> Farnesyl-diphosphate + Diphosphate  (cytoplasm)
   Genes: Mbar_A0263 or Mbar_A1074 or Mbar_A1417 or Mbar_A2346

9. farnesyltranstransferase, EC 2.5.1.29
   Farnesyl-diphosphate + Isopentenyl-diphosphate -> Geranylgeranyl-diphosphate + Diphosphate  (cytoplasm)
   Genes: Mbar_A0263 or Mbar_A1074 or Mbar_A2346

10. digeranylgeranylglyceryl phosphate synthase
   Geranylgeranyl-diphosphate + S-3-O-geranylgeranylglyceryl-phosphate -> digeranylgeranylglyceryl-phosphate + Diphosphate  (cytoplasm)
   Genes: Mbar_A1863

11. CDP 2 3 di O geranylgeranyl sn glycerol synthase
   CTP + digeranylgeranylglyceryl-phosphate + H -> CDP-2-3-digeranylgeranyl-sn-glycerol + Diphosphate  (cytoplasm)
   Genes: Mbar_A1936

12. CDP alcohol phosphatidyltransferase glycerol 1 phosphate
   CDP-2-3-digeranylgeranyl-sn-glycerol + Glycerol-1-phosphate -> CMP + 2-3-di-O-geranyl-sn-glycerol-1-phospho-3-sn-glycerol-phosphate + H  (cytoplasm)
   Genes: Mbar_A1250

13. digeranyl sn glycerol 1 phospho 3 sn glycerol phosphatase
   2-3-di-O-geranyl-sn-glycerol-1-phospho-3-sn-glycerol-phosphate + H2O -> 2-3-di-O-geranyl-sn-glycerol-1-phospho-3-sn-glycerol + Phosphate  (cytoplasm)
   Genes: Mbar_A3582

14. archaetidylglycerol hydrogenase
   2-3-di-O-geranyl-sn-glycerol-1-phospho-3-sn-glycerol + 8 H + 8 Nicotinamide-adenine-dinucleotide-phosphate--reduced -> 2-3-di-O-phytanyl-sn-glycerol-1-phospho-3-sn-glycerol + 8 Nicotinamide-adenine-dinucleotide-phosphate  (cytoplasm)
   Genes: Mbar_A1602 or Mbar_A1603 or Mbar_A1604

15. CDP 2 3 di O geranylgeranyl sn glyceroserine O archaetidyltransferase
   CDP-2-3-digeranylgeranyl-sn-glycerol + L-Serine -> CMP + 2-3-di-O-geranylgeranyl-sn-glyceroserine + H  (cytoplasm)
   Genes: Mbar_A0874

16. archaetidylserine hydrogenase
   2-3-di-O-geranylgeranyl-sn-glyceroserine + 8 H + 8 Nicotinamide-adenine-dinucleotide-phosphate--reduced -> 2-3-O-phytanyl-sn-glycero-1-phosphoserine + 8 Nicotinamide-adenine-dinucleotide-phosphate  (cytoplasm)
   Genes: Mbar_A1602 or Mbar_A1603 or Mbar_A1604

17. archaetidylserine decarboxylase
   2-3-O-phytanyl-sn-glycero-1-phosphoserine + H -> CO2 + 2-3-O-phytanyl-sn-glycero-1-phosphoethanolamine  (cytoplasm)
   Genes: Mbar_A0875

18. CDP digeranyl sn glycero myo inositol 3 phosphatidyltransferase
   CDP-2-3-digeranylgeranyl-sn-glycerol + myo-Inositol -> CMP + 2-3-di-O-geranyl-sn-glycero-1-phospho-myo-inositol + H  (cytoplasm)
   Genes: Mbar_A1498

19. archaetidylinositol hydrogenase
   2-3-di-O-geranyl-sn-glycero-1-phospho-myo-inositol + 8 H + 8 Nicotinamide-adenine-dinucleotide-phosphate--reduced -> 2-3-O-phytanyl-sn-glycero-1-phospho-myo-inositol + 8 Nicotinamide-adenine-dinucleotide-phosphate  (cytoplasm)
   Genes: Mbar_A1602 or Mbar_A1603 or Mbar_A1604

20. archaeatidylinositol N acetylglucosaminyltransferase
   2-3-O-phytanyl-sn-glycero-1-phospho-myo-inositol + UDP-N-acetyl-D-glucosamine -> N-Acetyl-D-glucosaminyl-archaetidylinositol + H + UDP  (cytoplasm)
   Genes: Mbar_A1731

21. N acetylglucosaminylarchaeatidylinositol deacetylase
   N-Acetyl-D-glucosaminyl-archaetidylinositol + H2O -> Acetate + glucosaminyl-archaetidyl-myo-inositol  (cytoplasm)
   Genes: Mbar_A0408

22. geranylgeranylglyceryl phosphate synthase
   Geranylgeranyl-diphosphate + Glycerol-1-phosphate -> S-3-O-geranylgeranylglyceryl-phosphate + Diphosphate  (cytoplasm)
   Genes: Mbar_A0675

23. 2 O 3 hydroxy geranyl 3 O geranyl sn glycerol synthase
   3-hydroxy-geranylgeranyl-diphosphate + S-3-O-geranylgeranylglyceryl-phosphate -> 2-O-3-hydroxy-geranyl-3-O-geranyl-sn-glycerol + Diphosphate  (cytoplasm)
   Genes: Mbar_A1863

24. CDP 2 O 3 hydroxy geranyl 3 O geranyl sn glycerol synthase
   2-O-3-hydroxy-geranyl-3-O-geranyl-sn-glycerol + CTP + H -> CDP-2-O-3-hydroxy-geranyl-3-O-geranyl-sn-glycerol + Diphosphate  (cytoplasm)
   Genes: Mbar_A1936

25. CDP alcohol phosphatidyltransferase glycerol 1 phosphate  hydroxy
   CDP-2-O-3-hydroxy-geranyl-3-O-geranyl-sn-glycerol + Glycerol-1-phosphate -> 2-O-3-hydroxy-geranyl-3-O-geranyl-sn-glycerol-1-phospho-3-sn-glycerol-phosphate + CMP + H  (cytoplasm)
   Genes: Mbar_A1250

26. digeranyl sn glycerol 1 phospho 3 sn glycerol phosphatase hydroxy
   2-O-3-hydroxy-geranyl-3-O-geranyl-sn-glycerol-1-phospho-3-sn-glycerol-phosphate + H2O -> 2-O-3-hydroxy-geranyl-3-O-geranyl-sn-glycerol-1-phospho-3-sn-glycerol + Phosphate  (cytoplasm)
   Genes: Mbar_A3582

27. hydroxyarchaetidylglycerol hydrogenase
   2-O-3-hydroxy-geranyl-3-O-geranyl-sn-glycerol-1-phospho-3-sn-glycerol + 7 H + 7 Nicotinamide-adenine-dinucleotide-phosphate--reduced -> 2-O-3-hydroxy-phytanyl-3-O-phytanyl-sn-glycerol-1-phospho-3-sn-glycerol + 7 Nicotinamide-adenine-dinucleotide-phosphate  (cytoplasm)
   Genes: Mbar_A1602 or Mbar_A1603 or Mbar_A1604

28. CDP 2 O 3 hydroxy geranyl 3 O geranyl sn glyceroserine O archaetidyltransferase
   CDP-2-O-3-hydroxy-geranyl-3-O-geranyl-sn-glycerol + L-Serine -> 2-O-3-hydroxy-geranyl-3-O-geranyl-sn-glyceroserine + CMP + H  (cytoplasm)
   Genes: Mbar_A0874

29. hydroxyarchaetidylserine hydrogenase
   2-O-3-hydroxy-geranyl-3-O-geranyl-sn-glyceroserine + 7 H + 7 Nicotinamide-adenine-dinucleotide-phosphate--reduced -> 2-O-3-hydroxy-phytanyl-3-O-phytanyl-sn-glycero-l-phosphoserine + 7 Nicotinamide-adenine-dinucleotide-phosphate  (cytoplasm)
   Genes: Mbar_A1602 or Mbar_A1603 or Mbar_A1604

30. hydroxyarchaetidylserine decarboxylase
   2-O-3-hydroxy-phytanyl-3-O-phytanyl-sn-glycero-l-phosphoserine + H -> 2-O-3-hydroxy-phytanyl-3-O-phytanyl-sn-glycero-l-phosphoethanolamine + CO2  (cytoplasm)
   Genes: Mbar_A0875

31. CDP digeranyl sn glycero myo inositol 3 phosphatidyltransferase 3 hydroxy
   CDP-2-O-3-hydroxy-geranyl-3-O-geranyl-sn-glycerol + myo-Inositol -> 2-O-3-hydroxy-geranyl-3-O-geranyl-sn-glycero-1-phospho-myo-inositol + CMP + H  (cytoplasm)
   Genes: Mbar_A1498

32. hydroxyarchaetidylinositol hydrogenase
   2-O-3-hydroxy-geranyl-3-O-geranyl-sn-glycero-1-phospho-myo-inositol + 7 H + 7 Nicotinamide-adenine-dinucleotide-phosphate--reduced -> 2-O-3-hydroxyl-phytanyl-3-O-phytanyl-sn-glycero-1-phospho-myo-inositol + 7 Nicotinamide-adenine-dinucleotide-phosphate  (cytoplasm)
   Genes: Mbar_A1602 or Mbar_A1603 or Mbar_A1604

33. geranylgeranyl reductase
   Geranylgeranyl-diphosphate + 3 H + 3 Nicotinamide-adenine-dinucleotide-phosphate--reduced -> 3 Nicotinamide-adenine-dinucleotide-phosphate + Phytyl diphosphate  (cytoplasm)
   Genes: Mbar_A3422

34. dimethylallyltranstransferase 3 hydroxy
   Isopentenyl-diphosphate + methyl-3-hydroxyl-diphosphate -> 3-hydroxy-geranyl-diphsophate + Diphosphate  (cytoplasm)
   Genes: Mbar_A1417

35. geranyltranstransferase 3 hydroxy
   3-hydroxy-geranyl-diphsophate + Isopentenyl-diphosphate -> 3-hydroxy-farnesyl-diphosphate + Diphosphate  (cytoplasm)
   Genes: Mbar_A0263 or Mbar_A1074 or Mbar_A1417 or Mbar_A2346

36. farnesyltranstransferase 3 hyroxy
   3-hydroxy-farnesyl-diphosphate + Isopentenyl-diphosphate -> 3-hydroxy-geranylgeranyl-diphosphate + Diphosphate  (cytoplasm)
   Genes: Mbar_A0263 or Mbar_A1074 or Mbar_A2346

37. Isopentenyl diphosphate hydrolase
   H2O + Isopentenyl-diphosphate <-> methyl-3-hydroxyl-diphosphate  (cytoplasm)

38. Heptaprenyl diphosphate extension
   Isopentenyl-diphosphate + all-trans-Heptaprenyl diphosphate -> Diphosphate + all-trans-Octaprenyl diphosphate  (cytoplasm)
   Genes: Mbar_A0394

39. all-trans-octaprenyl-diphosphate:4-hydroxybenzoate, EC 2.5.1.39
   4-Hydroxybenzoate + all-trans-Octaprenyl diphosphate -> Diphosphate + 3-Octaprenyl-4-hydroxybenzoate  (cytoplasm)
   Genes: Mbar_A1863

40. glucosamine 1 phosphate N acetyltransferase, EC 2.3.1.157, 2.3.1.4
   Acetyl-CoA + D-Glucosamine-1-phosphate -> N-Acetyl-D-glucosamine-1-phosphate + Coenzyme-A + H  (cytoplasm)
   Genes: Mbar_A2020 or Mbar_A2023

41. UDP N acetylglucosamine diphosphorylase, EC 2.7.7.23
   N-Acetyl-D-glucosamine-1-phosphate + H + UTP -> Diphosphate + UDP-N-acetyl-D-glucosamine  (cytoplasm)
   Genes: Mbar_A2020 or Mbar_A2023

42. UDP N acetylglucosamine 2 epimerase, EC 5.1.3.14
   UDP-N-acetyl-D-glucosamine <-> UDP-N-acetyl-D-mannosamine  (cytoplasm)
   Genes: Mbar_A0052 or Mbar_A2140

43. UDP N acetyl D glucosamine 2 epimerase Hydrolysis, EC 3.2.1.183, 5.1.3.14, 5.1.3.7
   H2O + UDP-N-acetyl-D-glucosamine <-> N-Acetyl-D-mannosamine + H + UDP  (cytoplasm)
   Genes: Mbar_A0052 or Mbar_A2140

44. UDP-N-acetylglucosamine 4-epimerase, EC 5.1.3.2, 5.1.3.7
   UDP-N-acetyl-D-glucosamine <-> UDP-N-acetylglucosamine  (cytoplasm)
   Genes: Mbar_A0021 or Mbar_A0036 or Mbar_A1122

45. polyaceyl-D-galactosamine synthase UDPAcgal
   UDP-N-acetylglucosamine -> H + UDP + Poly-aceyl-D-galactosamine  (cytoplasm)

46. glucose 1 phosphate thymidylyltransferase, EC 2.7.7.24
   dTTP + D-Glucose-1-phosphate + H -> dTDPglucose + Diphosphate  (cytoplasm)
   Genes: Mbar_A0233 or Mbar_A2023

47. dTDPglucose 4 6 dehydratase, EC 4.2.1.46
   dTDPglucose -> dTDP-4-dehydro-6-deoxy-D-glucose + H2O  (cytoplasm)
   Genes: Mbar_A0036 or Mbar_A0231

48. dTDP 4 dehydrorhamnose 3 5 epimerase, EC 5.1.3.13
   dTDP-4-dehydro-6-deoxy-D-glucose -> dTDP-4-dehydro-6-deoxy-L-mannose  (cytoplasm)
   Genes: Mbar_A0230 or Mbar_A1887

49. dTDP 4 dehydrorhamnose reductase, EC 1.1.1.133
   dTDP-4-dehydro-6-deoxy-L-mannose + H + Nicotinamide-adenine-dinucleotide-phosphate--reduced -> dTDP-L-rhamnose + Nicotinamide-adenine-dinucleotide-phosphate  (cytoplasm)
   Genes: Mbar_A0232

50. phosphoglucosamine mutase, EC 5.4.2.10
   D-Glucosamine-1-phosphate <-> D-Glucosamine-6-phosphate  (cytoplasm)
   Genes: Mbar_A2021

51. galactan synthase UDPGla
   UDPgalactose -> H + UDP + galactan  (cytoplasm)

52. polyglucuronic acid synthase UDPGlcur
   UDP-D-glucuronate -> UDP + Poly-glucuronic acid  (cytoplasm)

53. glycerol 1 phosphate dehydrogenase NAD
   Dihydroxyacetone-phosphate + H + Nicotinamide-adenine-dinucleotide--reduced <-> Glycerol-1-phosphate + Nicotinamide-adenine-dinucleotide  (cytoplasm)
   Genes: Mbar_A0291

54. D-Glyceraldehyde:NAD+ oxidoreductase
   D-Glyceraldehyde + H2O + Nicotinamide-adenine-dinucleotide -> R-Glycerate + 2 H + Nicotinamide-adenine-dinucleotide--reduced  (cytoplasm)
   Genes: Mbar_A2387